Caption: Proposed biosynthetic pathway for the formation of cytochalasins in Hypoxylon fragiforme. Putative intermediates are shown in grey. Function of HffD and HffG have been elucidated in a previous study (). The biosynthetic gene cluster (MN477016.1) is shown at the bottom.
Paper: Secondary metabolite biosynthetic diversity in the fungal family Hypoxylaceae and Xylaria hypoxylon. E. Kuhnert, et al. Stud Mycol. 2021 Jun;99:100118. PMC8403587, F22
Pathway figure: Secondary metabolite biosynthetic diversity in the fungal family Hypoxylaceae and Xylaria hypoxylon
